Cycloheximide
Xenopus laevis, Comparative Toxicogenomics Database, MeSH D003513

Interactions in context:
- Cycloheximide inhibits the reaction [Cadmium Chloride results in increased expression of HMOX1 protein] (PMID 25064141)
- Cycloheximide inhibits the reaction [sodium arsenite results in increased expression of HMOX1 protein] (PMID 25064141)
- Cycloheximide inhibits the reaction [Progesterone results in increased phosphorylation of MAPK1 protein] (PMID 14694440)
